all-trans-retinol + tetradecanoyl-CoA = all-trans-retinyl tetradecanoate + CoA
Rhea reaction RHEA:55284

Left side:
- all-trans-retinol: CHEBI:17336; formula C20H30O, charge 0; SMILES CC1=C(/C=C/C(C)=C/C=C/C(C)=C/CO)C(C)(C)CCC1
- tetradecanoyl-CoA [myristoyl-CoA(4−)]: CHEBI:57385; formula C35H58N7O17P3S, charge -4; SMILES CCCCCCCCCCCCCC(=O)SCCNC(=O)CCNC(=O)[C@H](O)C(C)(C)COP(=O)([O-])OP(=O)([O-])OC[C@H]1O[C@@H](n2cnc3c(N)ncnc32)[C@H](O)[C@@H]1OP(=O)([O-])[O-]
Right side:
- all-trans-retinyl tetradecanoate: CHEBI:138718; formula C34H56O2, charge 0; SMILES CCCCCCCCCCCCCC(=O)OC/C=C(C)/C=C/C=C(C)/C=C/C1=C(C)CCCC1(C)C
- CoA [coenzyme A(4−)]: CHEBI:57287; formula C21H32N7O16P3S, charge -4; SMILES CC(C)(COP(=O)([O-])OP(=O)([O-])OC[C@H]1O[C@@H](n2cnc3c(N)ncnc32)[C@H](O)[C@@H]1OP(=O)([O-])[O-])[C@@H](O)C(=O)NCCC(=O)NCCS
Reaction SMILES (left to right): CC1=C(/C=C/C(C)=C/C=C/C(C)=C/CO)C(C)(C)CCC1.CCCCCCCCCCCCCC(=O)SCCNC(=O)CCNC(=O)[C@H](O)C(C)(C)COP(=O)([O-])OP(=O)([O-])OC[C@H]1O[C@@H](N2C=NC3=C2N=CN=C3N)[C@H](O)[C@@H]1OP(=O)([O-])[O-]>>CCCCCCCCCCCCCC(=O)OC/C=C(C)/C=C/C=C(C)/C=C/C1=C(C)CCCC1(C)C.CC(C)(COP(=O)([O-])OP(=O)([O-])OC[C@H]1O[C@@H](N2C=NC3=C2N=CN=C3N)[C@H](O)[C@@H]1OP(=O)([O-])[O-])[C@@H](O)C(=O)NCCC(=O)NCCS
Status: approved, chemically balanced.
Gene Ontology function: GO:0050252 retinol O-fatty-acyltransferase activity
Specific form of: all-trans-retinol + an acyl-CoA = an all-trans-retinyl ester + CoA (RHEA:11488)

Enzymes curated in Swiss-Prot (2 proteins, 2 organisms):
- Mus musculus (Mouse): Awat2, Acyl-CoA wax alcohol acyltransferase 2 (Q6E1M8; physiological direction left-to-right; experimental; PMID:28096191)
- Homo sapiens (Human): AWAT2, Acyl-CoA wax alcohol acyltransferase 2 (Q6E213; physiological direction left-to-right; by similarity)

Literature: PMID:28096191
